# Peripheral T-Cell Lymphoma
Organism: Homo sapiens
Source: DisGeNet, disease

Members (9):
ATM, B2M, CD28, CD58, DNMT3A, FYN, IDH2, RHOA, TET2